The Membrane Fusion Protein (MFP) Family (TC 8.A.1)

Transporter Classification Database family. Class 8: Accessory Factors Involved in Transport; subclass 8.A: Auxiliary transport proteins. 21 transport systems.

8.A.1.1.1  Membrane Fusion Protein, EmrA, that function with MFS multidrug exporter, EmrB (Nishino and Yamaguchi 2001).
Example: EmrA of E. coli [Multiple drugs]
Protein: emrA (P27303) - Multidrug export protein EmrA - Escherichia coli (strain K12) - 1 TMS - Cell inner membrane / Single-pass membrane protein
PMIDs: 1409590, 9205837, 9278503, 16738553, 8203018
Pfam: PF00529

8.A.1.1.2  The MFP cluster 1 protein, FarA (efflux of antimicrobial long chain fatty acids (Lee et al., 2006); functions with MFS carrier, FarB (TC# 2.A.1.3.20))Bacteria FarA of Neisseria gonorrhoeae (Q9RQ30)
Protein: farA (Q9RQ30) - Fatty acid resistance protein FarA - Neisseria gonorrhoeae - 1 TMS - Golgi apparatus membrane / Multi-pass membrane protein
PMIDs: 10447892
Pfam: PF00529

8.A.1.1.3  MdtN; acts with MdtO (TC# 2.A.85.6.1) and MdtP (TC# 1.B.17.3.9) (Sulavik et al., 2001).
Example: MdtN of E. coli (B1LPP9) [Bacteria]
Protein: B1LPP9 - Multidrug resistance protein MdtN - Escherichia coli (strain SMS-3-5 / SECEC) - 1 TMS - Cell membrane / Multi-pass membrane protein
PMIDs: 18708504
Pfam: PF00529

8.A.1.1.4  Membrane fusion protein, YiaV
Example: YiaV of E. coli [Proteobacteria]
Protein: yiaV (P37683) - Inner membrane protein YiaV - Escherichia coli (strain K12) - 2 TMS - Cell inner membrane / Multi-pass membrane protein

8.A.1.2.1  CzcB of MFP cluster 2 (functions with RND porter CzcA, TC# 1.A.6.1.2 and CzcC, TC# 1.B.17.2.1).
Example: CzcB of Alcaligenes eutrophus [Multiple drugs; heavy metals; oligosaccharides]
Protein: cnrB (P37973) - Nickel and cobalt resistance protein CnrB - Cupriavidus metallidurans (strain ATCC 43123 / DSM 2839 / NBRC 102507 / CH34) (Ralstonia metallidurans) - 1 TMS - Cell inner membrane / Single-pass membrane protein
PMIDs: 8380802, 10671463
Pfam: PF00529

8.A.1.2.2  Uncharacterized MFP of 314aas and 1 TMS.
Example: MFP of Bdellovibrio exovorus
Protein: M4VE83 - Macrolide-specific efflux protein - Bdellovibrio exovorus JSS - 2 TMS

8.A.1.3.1  MFP cluster 3 (function with ABC porters) (Pimenta et al., 2005)Proteins, peptides HlyD of E. coli
Protein: hlyD (P06739) - Hemolysin secretion protein D, plasmid - Escherichia coli - 1 TMS - Cell inner membrane / Single-pass type II membrane protein
PMIDs: 1495479
Pfam: PF00529

8.A.1.3.2  MFP (cluster3). CyaD (functions with CyaB (TC# 3.A.1.109.2)) (Glaser et al., 1988)BacteriaCyaD of Bordetella pertussis (P11091)
Protein: cyaD (P11091) - Protein CyaD - Bordetella pertussis (strain ATCC 9797 / DSM 5571 / CCUG 30873 / LMG 14455 / NCTC 10739 / 18323) - Cell inner membrane / Single-pass membrane protein
PMIDs: 2905265, 12910271
Pfam: PF00529

8.A.1.3.3  The MFP, EexE of cluster 3 (functions with the ABC porter EexD, (TC# 3.A.1.110.10) and OMF EexF (TC# 1.b.17.1.3)) (Gimmestad et al., 2006
Example: EexE of Azotobacter vinelandii (C1DS85) [)., Bacteria]
Protein: C1DS85 - Type I secretion membrane fusion protein - Azotobacter vinelandii (strain DJ / ATCC BAA-1303) - 1 TMS
PMIDs: 19429624
Pfam: PF00529

8.A.1.3.4  Leukotoxin export MFP protein of 457 aas, TdcA (Guthmiller et al. 1995). Functions with the ABC exporter, LtxB (TC# 3.A.109.8) and the TolC-like OMF protein, TdeA (TC# 1.B.17.3.11).
Example: Leukotoxin export MFP of Aggregatibacter (Actinobacillus; Haemophilus) actinomycetemcomitans
Protein: ltxD (P18790) - Leukotoxin export protein LtxD - Aggregatibacter actinomycetemcomitans (Actinobacillus actinomycetemcomitans) (Haemophilus actinomycetemcomitans) - 1 TMS - Cell inner membrane / Single-pass membrane protein

8.A.1.3.5  Uncharacterized MFP of 346 aas and 1 N-terminal TMS. Possibly functions with an RND pump.
Example: UP of Parvularcula oceani
Protein: WP_036766288.1 - HlyD family efflux transporter periplasmic adaptor subunit - Parvularcula oceani - 1 TMS

8.A.1.3.6  Uncharacterized protein of 572 aas with two TMSs, one at residue 170 (the beginning of the MFP domain) and the last one at the C-terminus of the protein. This first 160 aas are hydrophilic and are not homologous to most other MFPs. The gene encoding this protein (OUT43425) is adjacent to an ABC protein (OUT43424 of 719 aas) that is homoloous to the entirety of the leukotoxin export protein, LtxB, of 707 aas with an M-C domain order (TC# 3.A.1.109.8), that functions with an MFP, LpxD (TC# 8.A.1.3.4), and a TolC-like protein for the export of the toxin from the cytoplasm to the external medium in one energy-coupled step.
Example: UP of Pelagibacteraceae bacterium TMED13 (marine metagenome)
Protein: OUT43425 - OUT43425.1 MAG: hypothetical protein CBB73_06330 - Pelagibacteraceae bacterium TMED13 - 3 TMS

8.A.1.3.7  HlyD-like membrane fusion protein, All5304, of 498 aas and 1 N-terminal TMS. It is essential for acid stress survival of the filamentous cyanobacterium Anabaena sp. PCC 7120 (Shvarev and Maldener 2018).
Example: All5304 of Anabaena sp. PCC 7120
Protein: BAB77003.1 - all5304 - Nostoc sp. PCC 7120 = FACHB-418 - 1 TMS

8.A.1.4.1  Mesenterecin Y105 (bacteriocin) secresion accessory protein, MesE of 457 aas (cluster 4). Functions with MesD; TC#3.A.1.112.8.
Example: MesE of Leuconostoc mesenteroides [Firmicutes]
Protein: mesE (Q10419) - Mesentericin Y105 secretion protein MesE - Leuconostoc mesenteroides - 1 TMS - Membrane / Single-pass membrane protein
PMIDs: 7551032

8.A.1.4.2  Competence factor transport accessory protein, ComB Competence peptide ComB of Streptococcus pneumoniae
Protein: comB (P36498) - Transport protein ComB - Streptococcus pneumoniae serotype 4 (strain ATCC BAA-334 / TIGR4) - 1 TMS - Cell membrane / Single-pass membrane protein
PMIDs: 7883181, 11463916, 1987129, 8407811

8.A.1.5.1  Open reading frame, Orf2 Bacteriocins Orf2 of Lactobacillus gasseri
Protein: Q9XDR9 - Orf2 protein - Lactobacillus gasseri - 1 TMS - Cell membrane / Single-pass membrane protein
PMIDs: 11129595

8.A.1.6.1  Acridine efflux pump constituent, AcrAMultiple drugsAcrA of E. coli (P0AE06)
Protein: acrA (P0AE06) - Multidrug efflux pump subunit AcrA - Escherichia coli (strain K12) - 1 TMS - Cell inner membrane / Lipid-anchor
Structures: 2F1M, 5NG5, 5V5S
PMIDs: 8407802, 9278503, 16738553, 7651136, 10920254, 16079137
Pfam: PF00529

8.A.1.6.2  The multidrug efflux pump constituent, MdtA [may form a complex with MdtB and MdtC (2.A.6.2.12), both RND proteins. All three proteins appear to be required for resistance (Baranova and Nikaido, 2002).
Example: MdtA of E. coli (P76397) [Bacteria]
Protein: mdtA (P76397) - Multidrug resistance protein MdtA - Escherichia coli (strain K12) - 1 TMS - Cell inner membrane / Peripheral membrane protein
PMIDs: 12107133, 9097040, 9278503, 16738553, 12107134
Pfam: PF00529

8.A.1.6.3  Multidrug resistance protein MdtE (YhiU). Functions with MdtF (TC# 8.A.1.6.3).
Example: MdtE of E. coli [Bacteria]
Protein: mdtE (P37636) - Multidrug resistance protein MdtE - Escherichia coli (strain K12) - Cell inner membrane / Lipid-anchor
PMIDs: 8041620, 9278503, 16738553, 11566977, 11914367, 12399493, 14523115, 12694615, 16079137
Pfam: PF00529

8.A.1.6.4  Cation translocating membrane fusion protein of 295 aas
Example: MFP of Rhodopirellula baltica [Planctomycetes]
Protein: Q7UZ72 - Probable cation efflux system - Rhodopirellula baltica (strain SH1) - 1 TMS

8.A.1.7.1  MFP, AaeA, that functions with AaeB, a γ-hydroxybenzoate efflux pump, a member of the Aromatic Acid Exporter Family (TC# 2.A.85) (Van Dyk et al., 2004). Several aromatic carboxylic acids serve as inducers of yhcRQP operon expression.
Example: AaeA of Escherichia coli (P46482) [Bacteria]
Protein: aaeA (P46482) - p-hydroxybenzoic acid efflux pump subunit AaeA - Escherichia coli (strain K12) - 1 TMS - Cell inner membrane / Single-pass membrane protein
PMIDs: 9278503, 16738553, 15489430
Pfam: PF00529